Complex: EXT1-EXT2 heparan sulfate biosynthesis complex
Organism: Homo sapiens
Complex Portal accession: CPX-8307
Also called: Exostosin-1-Exostosin-2 complex; EXT1-EXT2 glycosyltransferase complex; EXT1-2 complex
Assembly: Heterodimer

Glycosyltransferase required for the elongation of heparin sulfate chains, long complex polysaccharides which are attached to a serine residue of a large number of cell surface proteins to form a proteoglycan. Heparin sulfate backbone extension involves the alternating transfer of UDP-alpha-D-glucuronate(3-) (CHEBI:58052) in beta 1-3 linkage to N-acetylglucosamine and UDP-N-acetyl-alpha-D-glucosamine(2-) (CHEBI:57705) in beta 1-4 linkage to glucuronic acid by the enzyme complex.

Properties: Both enzymes are bi-functional, with both glucuronic acid (GlcA) transferase and N-acetylglucosamine (GlcNAc) transferase domains, but it has been suggested that either EXT1 catalyzes both glycosyltransferase reactions and EXT2 might only have N-acetylglucosamine transferase activity or that EXT1 catalyzes only the glucuronic acid transferase reaction and EXT2 is the sole N-acetylglucosamine transferase. In the latter model, the two functional catalytic sites are over 90 A (9 nm) apart, indicating that HS is synthesized by a dissociative process with the polymer completely dissociating from one active site before binding to the second.

Gene Ontology: heparan sulfate proteoglycan biosynthetic process (GO:0015012); UDP-N-acetylglucosamine transferase complex (GO:0043541); UDP-glycosyltransferase activity (GO:0008194)

Components:
1. EXT1 (Exostosin-1, UniProt Q16394), 1 copy
2. EXT2 (Exostosin-2, UniProt Q93063), 1 copy

Disease: An exostosis that has material basis in a mutation on the genes EXT1, EXT2 and EXT3 which results in multiple bony spurs throughout a child's growth [EFO:0005560].
EC: 2.4.1.224, 2.4.1.225
Rhea reactions: RHEA:16213, RHEA: 20908
Reactome: R-HSA-2022878
PDB structures: 7ZAY, 7SCH, 7SCJ, 7SCK, 7UQX, 7UQY
EMDB maps: EMD-14582, EMD-25035, EMD-25036, EMD-25037, EMD-26701, EMD-26702
Evidence: physical interaction evidence used in manual assertion (ECO:0000353); intact:EBI-48417709
References: PMID 36402845, PMID 36593275